Organism: Homo sapiens
Source: DisGeNet, disease

Members (83):
- ADM, AGER, AGT, AIF1, ALOX12, ALOX5, AVP, BDKRB1, BDKRB2, CACNA1H, CACNA2D1, CALCA, CAMK2A, CARTPT, CCKBR, CCL2, CNR1, CNR2, COMT, CRHR1, CSK, CXCL8, DRD3, EDN1, FOS, GAL, GDNF, GFAP, GRIN1, GRIN2B, HMGB1, HOXD1, HTR2A, IGF1, IL10, IL1A, IL1B, IL1RN, IL6, INSR, ITGA2, KNG1, MAPK1, MAPK3, MAPK7, MAPK8, MAPK9, MC1R, MMP3, MPZ
- NGF, NOS1, NOS2, NTF3, OPRM1, P2RX2, P2RX3, PDYN, PNOC, PRKCE, PRKCG, PRKCZ, PROK2, PROKR1, PTGER1, PTGS1, PTGS2, PTHLH, RAF1, SCN10A, SCN11A, SLC12A5, SPARC, SYN2, TAC1, TACR1, THBD, TNF, TNFRSF11B, TRPA1, TRPV1, TRPV4, VIP

Category: Hyperalgesia, Thermal